Automatic matches of the figure's words to Homo sapiens gene names (unchecked): NLRP3, NEK7, IL1B

Caption: Effects of Klotho on the NLRP3/caspase-1 signaling pathway in AD. Klotho inhibits the accumulation of amyloid β peptide which can affect microglia directly and stimulate the NLRP3/caspase-1 signaling in the brain. The black arrow represents the consequence of Aβ stimulation. NLRP3: Nucleotide-binding oligomerization domain leucine-rich repeat and pyrin domain-containing protein 3; ASC: Apoptosis-associated speck-like protein containing a caspase recruitment domain; pro IL-1β: inactive interleukin-1β precursor; IL-1β: interleukin-1β.
Paper: Klotho an Autophagy Stimulator as a Potential Therapeutic Target for Alzheimer’s Disease: A Review. Tsz Yan Fung, et al. Biomedicines. 2022 Mar;10(3):705. PMC8945569, F2
Pathway figure: Klotho an Autophagy Stimulator as a Potential Therapeutic Target for Alzheimer’s Disease: A Review
